Organism: Escherichia coli O139:H28 (strain E24377A / ETEC)

Member: Crotonobetainyl-CoA reductase, gene caiA (EcE24377A_0041), UniProt A7ZHD0, EC 1.3.8.13
  4-(trimethylamino)butanoyl-CoA + oxidized [electron-transfer flavoprotein] + H(+) = crotonobetainyl-CoA + reduced [electron-transfer flavoprotein] [RHEA:51584]
  Cofactors: FAD
  Location: Cytoplasm
  Function: Catalyzes the reduction of crotonobetainyl-CoA to gamma-butyrobetainyl-CoA.
  Evidence for the pathway: by sequence model
Member: L-carnitine CoA-transferase, gene caiB (EcE24377A_0040), UniProt A7ZHC9, EC 2.8.3.21
  crotonobetainyl-CoA + (R)-carnitine = crotonobetaine + (R)-carnitinyl-CoA [RHEA:28526]
  4-(trimethylamino)butanoyl-CoA + (R)-carnitine = (R)-carnitinyl-CoA + 4-(trimethylamino)butanoate [RHEA:28418]
  Location: Cytoplasm
  Function: Catalyzes the reversible transfer of the CoA moiety from gamma-butyrobetainyl-CoA to L-carnitine to generate L-carnitinyl-CoA and gamma-butyrobetaine. Is also able to catalyze the reversible transfer of the CoA moiety from gamma-butyrobetainyl-CoA or L-carnitinyl-CoA to crotonobetaine to generate crotonobetainyl-CoA.
  Evidence for the pathway: by sequence model
Member: Crotonobetaine/carnitine--CoA ligase, gene caiC (EcE24377A_0039), UniProt A7ZHC8, EC 6.2.1.48
  4-(trimethylamino)butanoate + ATP + CoA = 4-(trimethylamino)butanoyl-CoA + AMP + diphosphate [RHEA:55960]
  crotonobetaine + ATP + CoA = crotonobetainyl-CoA + AMP + diphosphate [RHEA:30079]
  (R)-carnitine + ATP + CoA = (R)-carnitinyl-CoA + AMP + diphosphate [RHEA:28514]
  Function: Catalyzes the transfer of CoA to carnitine, generating the initial carnitinyl-CoA needed for the CaiB reaction cycle. Also has activity toward crotonobetaine and gamma-butyrobetaine.
  Evidence for the pathway: by sequence model
Member: Carnitine operon protein CaiE, gene caiE (EcE24377A_0037), UniProt A7ZHC6
  Function: Overproduction of CaiE stimulates the activity of CaiB and CaiD.
  Evidence for the pathway: by sequence model
Member: L-carnitine/gamma-butyrobetaine antiporter, gene caiT (EcE24377A_0042), UniProt A7ZHD1
  4-(trimethylamino)butanoate(in) + (R)-carnitine(out) = 4-(trimethylamino)butanoate(out) + (R)-carnitine(in) [RHEA:29427]
  Location: Cell inner membrane; Multi-pass membrane protein
  Evidence for the pathway: by sequence model
Member: Protein FixA, gene fixA (EcE24377A_0045), UniProt A7ZHD4
  Function: Required for anaerobic carnitine reduction. May bring reductant to CaiA.
  Evidence for the pathway: by sequence model
Member: Protein FixB, gene fixB (EcE24377A_0046), UniProt A7ZHD5
  Function: Required for anaerobic carnitine reduction. May bring reductant to CaiA.
  Evidence for the pathway: by sequence model

Pathway: carnitine metabolism (amine and polyamine metabolism) in Escherichia coli O139:H28 (strain E24377A / ETEC).
